# SH3 domain-containing protein 21
KEGG ortholog K23715
Symbol: SH3D21

Genes in model organisms:
* Homo sapiens (human): MNMIP1
* Rattus norvegicus (rat): Mnmip1
